(Gal)2 (GalNAc)1 (Glc)1 (GlcNAc)1 (LFuc)1
KEGG glycan G12240

Properties
Mass: 1057
Composition: (Gal)2 (GalNAc)1 (Glc)1 (GlcNAc)1 (LFuc)1

Cross-references
CCSD
:
4963
9297
13825
14171
14223
14281
14306
14333
15298
16186
16257
16389
18678
36596
36743
GlyTouCan:
G11928TH
JCGGDB:
JCGG-STR015902
